A KEGG ortholog group

Diseases
- Hereditary stomatocytosis (H00232)
- Rh-null hemolytic anemia (RHN) (H01214)
- Overhydrated hereditary stomatocytosis (H01979)

Functional classification
- KEGG Orthology (KO) > Brite Hierarchies > Protein families: signaling and cellular processes > Transporters
- KEGG Orthology (KO) > Brite Hierarchies > Protein families: signaling and cellular processes > CD molecules
- Transporters > Solute carrier family (SLC) > SLC42: Rh ammonium transporter
- CD molecules > Proteins

This ortholog is ammonium transporter Rh.
KEGG ortholog K06580
Symbol: SLC42A, RHAG, RHBG, RHCG, CD241

Genes in model organisms
- Homo sapiens (human): RHCG, RHBG, RHAG
- Mus musculus (house mouse): Rhag, Rhcg, Rhbg
- Drosophila melanogaster (fruit fly): Rh50
- Caenorhabditis elegans (nematode): rhr-2, rhr-1
- Rattus norvegicus (rat): Rhcg, Rhbg, Rhag
- Danio rerio (zebrafish): rhcga, rhbg, rhag, rhcgl1, rh50, rhcgb

Cross-references
- GO: 0051739 0008519 0030506
- TC: 1.A.11.4

References
- Ridgwell K et al. Isolation of cDNA clones for a 50 kDa glycoprotein of the human erythrocyte membrane associated with Rh (rhesus) blood-group antigen expression. Biochem J 287 ( Pt 1):223-8 (1992) PMID:1417776
- Zidi-Yahiaoui N et al. Human Rhesus B and Rhesus C glycoproteins: properties of facilitated ammonium transport in recombinant kidney cells. Biochem J 391:33-40 (2005) doi:10.1042/BJ20050657
- Westhoff CM et al. Identification of the erythrocyte Rh blood group glycoprotein as a mammalian ammonium transporter. J Biol Chem 277:12499-502 (2002) doi:10.1074/jbc.C200060200
- Van Kim CL et al. Rh proteins: key structural and functional components of the red cell membrane. Blood Rev 20:93-110 (2006) doi:10.1016/j.blre.2005.04.002
